Pathway figure: De Novo Assembly of 20 Chicken Genomes Reveals the Undetectable Phenomenon for Thousands of Core Genes on Microchromosomes and Subtelomeric Regions
Paper: De Novo Assembly of 20 Chicken Genomes Reveals the Undetectable Phenomenon for Thousands of Core Genes on Microchromosomes and Subtelomeric Regions. Ming Li, et al. Mol Biol Evol. 2022;39(4):msac066. PMC9021737, F5
Text mining of the figure suggests these Homo sapiens genes: TP53, KHSRP, SND1, CFB, PPP2R1A, SYK, BTK, AXL, TXNIP, TRIM39, BCL3, CACTIN, TRAF2, RELB, TRAF3, HUWE1, IL36RN, FLNA, CLU
Text mining of the figure suggests these Mus musculus genes: Khsrp, Snd1, Cfb, Ppp2r1a, Syk, Btk, Axl, Txnip, Trim39, Bcl3, Cactin, Traf2, Relb, Traf3, Huwe1, Il36rn, Flna, Clu

Caption: Function enrichment of novel coding genes and the case of NF-κB pathway-related novel coding genes. (a) The top 20 significant Reactome pathway with the largest number of novel coding genes. (b) Novel coding genes (red) and partially missing gene (yellow) are related to NF-κB signaling pathway. The green boxes represent differentially expressed genes (DEGs) in avian influenza virus.
